Pathway figure: Repurposed drugs targets in ovarian cancer
Paper: Patient-derived tumor models are attractive tools to repurpose drugs for ovarian cancer treatment: pre-clinical updates. Magdalena Cybula, et al. Oncotarget. 2022;13:553-575. PMC8959092, F3
Possible Homo sapiens genes, matched automatically to the figure's text: MT-CO2, MTOR, SOX2, NANOG

Caption: Omeprazole inhibits V-ATPase, thereby reducing acidification of tumor microenvironment, which sensitizes cancer cells to chemotherapy. Novobiocin inhibits DNA polymerase theta (Polθ) suppressing DNA repair mechanisms and sensitizing cancer cells to PARPi. Itraconazole inhibits Hedgehog (Hh), mTOR, and VEGFR/angiogenesis pathway disrupting tumor vasculature and sensitizing ovarian cancers to paclitaxel. Licofenole attenuates cancer tissue inflammation and hypoxia by inhibiting COX2 and 5LOX. It also reduces the expression of stem cell markers and regulators (OCT4, SOX2, NANOG, ALDH1A, CD133) sensitizing ovarian cancer cells to paclitaxel. Chloroquine disrupts autophagy sensitizing cancer cells to PARPi. Metformin suppresses insulin signals and glucose synthesis via respiratory-chain complex I blockage and sensitizes cancer cells to cisplatin. Mebendazole inhibits microtubule polymerization and glucose uptake by cells effectively killing chemotherapy resistant ovarian tumor cells.
